Flavonoids modulate growth pathways in cancer
The Hallmarks of Flavonoids in Cancer. Luis Gustavo Saboia Ponte, et al. Molecules. 2021 Apr;26(7):2029. PMC8038160, F4

Flavonoids modulate growth pathways in cancer. Most of the flavonoid compounds inhibit the AKT/mTOR and Ras/ERK signaling pathway, impairing especially the metabolism, proliferation, survival, growth, and angiogenesis in cancer cells. Flavonoids can inhibit the response of the tyrosine kinase receptors (RTKs), initially controlling the upstream signaling cascade. The signaling can bifurcate in two main pathways: the Ras/ERK and the AKT/mTOR signaling. The Ras/ERK signaling, which is important in tumor progression, can be both negatively and positively regulated by flavonoids. In the AKT/mTOR pathway, one of the primary stages of signaling is the conversion of PIP2 to PIP3. This conversion can be inhibited by some flavonoids by inhibiting their converter, PI3K, or by stimulating the reverse conversion of PIP3 to PIP2 through PTEN, known as a tumor suppressor. Although some compounds stimulate AKT, probably through a feedback loop, most flavonoid compounds can inhibit AKT, preventing the activation of mTOR and, consequently, its effectors. The compounds directly inhibit mTOR, in addition to inhibiting 4EBP1/2 and S6K1, proteins that control especially the translation initiation and ribosomal and mRNA biogenesis. The compounds also stimulate p53, which targets SESTRIN 1/2, to inhibit the AKT/mTOR pathway by stimulating AMPK. mTOR signaling also controls lipid synthesis and angiogenesis, which can be both inhibited by flavonoids. These inhibitory regulations direct the cells to inhibition of cancer progression. Epi: Epigallocatechin, Kae: Kaempferol; Myr: Myricetin; Que: Quercetin; Api: Apigenin; Gen: Genistein; Dai: Daidzein; Lut: Luteolin; Nar: Naringenin; Tax: Taxifolin; Eri: Eriodictyol; Vit: Vitexin. Original figure made for this review using the Biorender software.

Possible Homo sapiens genes, matched automatically to the figure's text: EGF, EGFR, PTEN, GRB2, VIT, TSC2, RHEB, DEPTOR, MTOR, PDCD4, EEF2K, EEF2
